# RAP2C (RAP2C, member of RAS oncogene family)

Organism: Homo sapiens
Source: CollecTRI2
Regulator class: transcription cofactor
Content: signed links from curated resources and from text mining of abstracts (ExTRI2); counts in brackets are statements of an increase or a decrease

Activated targets (1):
- MMP2 (matrix metallopeptidase 2): ExTRI2 (2 up, 0 down); PMID 29552178

Repressed targets (2):
- TIMP2 (TIMP metallopeptidase inhibitor 2): ExTRI2; PMID 29552178
- YAP1 (Yes1 associated transcriptional regulator): ExTRI2; PMID 34046891
